# Dgk, Diacyl glycerol kinase (Drosophila melanogaster)

Lipid-related gene in the LIPID MAPS Proteome Database (LMP008885). Gene ID 35738. UniProt Q01583.

Synonyms: CG12820; CG1535; CG18654; CG34361; dDGK; dgk; DGKb; Dmel\CG34361
Map Location: 43E18-43F1
Catalytic Activity: ATP + 1,2-diacyl-sn-glycerol = ADP + 1,2- diacyl-sn-glycerol 3-phosphate.
Function: Upon cell stimulation converts the second messenger diacylglycerol into phosphatidate, initiating the resynthesis of phosphatidylinositols and attenuating protein kinase C activity (By similarity). May have a role in the development of the embryonic nervous system and the function of the adult nervous system and muscle; regulating signal transduction in neurons. {ECO:0000250, ECO:0000269 PubMed:1321433, ECO:0000269 PubMed:8380995}.
Similarity: Belongs to the eukaryotic diacylglycerol kinase family. {ECO:0000305}.
Similarity: Contains 1 DAGKc domain. {ECO:0000255 PROSITE- ProRule:PRU00783}.
Similarity: Contains 2 EF-hand domains. {ECO:0000255 PROSITE- ProRule:PRU00448}.
Similarity: Contains 2 phorbol-ester/DAG-type zinc fingers. {ECO:0000255 PROSITE-ProRule:PRU00226}.
Tissue Specificity: In 10-11 hours embryos, expression is abundant in a limited number of cells in the procephalic region and in the ventral nerve cord. Predominantly expressed in the adult nervous system and muscle: including compound eyes, brain cortex, fibrillar muscle, and tubular muscle. {ECO:0000269 PubMed:1321433, ECO:0000269 PubMed:8380995}.
KEGG pathways: Glycerolipid metabolism; Glycerophospholipid metabolism; Metabolic pathways; Phosphatidylinositol signaling system
Reactome pathways: Effects of PIP2 hydrolysis; G alpha (q) signalling events; Gastrin-CREB signalling pathway via PKC and MAPK; GPCR downstream signaling; Hemostasis; Platelet activation, signaling and aggregation; Signaling by GPCR; Signal Transduction
GO function: ATP binding (IEA); calcium ion binding (IEA); diacylglycerol kinase activity (IDA); NAD+ kinase activity (IEA)
GO process: intracellular signal transduction (IEA); phosphorylation (IDA); protein kinase C-activating G-protein coupled receptor signaling pathway (IEA)
Domains: ATP-NAD kinase-like domain; Diacylglycerol kinase type I, N-terminal; Diacylglycerol kinase, accessory domain; Diacylglycerol kinase, catalytic domain; EF-Hand 1, calcium-binding site; EF-hand domain; EF-hand domain pair; Protein kinase C-like, phorbol ester/diacylglycerol-binding domain